Possible Homo sapiens genes, matched automatically to the figure's text: DECR1, PGLS, SDHD, BGN, GPI, PGPEP1, PNP, PPY, PLP1, PTHLH, PRDX5, PDXP, ABL2, RERE, PAEP, PREP, PTPN22, SERPINA3, ACTG1, ACTG2, FHL5, ACOT7, ACTBL2, POTEKP, POTEM, GLUD1, UGDH, H6PD, CRYL1

Caption: Metabolic pathway design and key metabolic engineering strategies for 1,4-diaminobutane production in E. coli. Green arrows indicate overexpressed genes. Red arrows indicate relevant gene deletions. Yellow boxes indicate genes related to glycerol utilization pathway. Blue boxes indicate genes related to glucose utilization pathway and red boxes indicate genes related to D-xylose utilization pathway. glpF: glycerol facilitator; glpK: glycerol kinase; tpiA: triose-phosphate isomerase; gapB: glyceraldehyde-3-phosphate dehydrogenase; iolT: myoinositol permease; ppgK: polyphosphate glucokinase; xylAB: xylose isomerase and xylulokinase; zwf: ADP(+)-dependent glucose-6-phosphate dehydrogenase; pgl: 6-phosphogluconolactonase; gnd: 6-phosphogluconate dehydrogenase; tktA: transketolase 1; talB: transaldolase B; pdxJ: pyridoxine 5′-phosphate synthase; dxs: 1-deoxy-D-xylulose-5-phosphate synthase; pntAB: pyridine nucleotide transhydrogenase subunit alpha and beta; ppnK: inorganic polyphosphate/ATP-NAD kinase; speC: constitutive ornithine decarboxylase; argF: ornithine carbamoyltransferase; gdh: Glutamate dehydrogenase; argC: N-acetylglutamylphosphate reductase; argJ: bifunctional glutamate N-acetyltransferase/amino-acid acetyltransferase; cgl: from Corynebacterium glutamicum; bsu: from Bacillus subtilis
Paper: Increasing 1,4-Diaminobutane Production in Escherichia coli by Optimization of Cofactor PLP and NADPH Synthesis. Tong Sun, et al. Molecules. 2024 Jul;29(13). PMC11243127, F1
Pathway figure: Metabolic pathway design and key metabolic engineering strategies for 1,4-diaminobutane production in E
